MNXR135872: Lysophospholipase L2 (acyltransferase, 2-acyl-glycerophosphoethanolamine, n-C18:1)

Reaction: 2-Acyl-sn-glycero-3-phosphoethanolamine octadec-11-enoyl + Phosphatidylglycerol dioctadec-11-enoyl = acyl phosphatidylglycerol octadec-11-enoyl + sn-glycero-3-phosphoethanolamine
Not balanced or not checked.

The same reaction in each source database:
- ModelSEED rxn08830 (Lysophospholipase L2 (acyltransferase, 2-acyl-glycerophosphoethanolamine, n-C18:1); LPLIPAL2ATE181): 2-Acyl-sn-glycero-3-phosphoethanolamine octadec-11-enoyl + Phosphatidylglycerol dioctadec-11-enoyl = Glycerophosphoethanolamine + acyl phosphatidylglycerol octadec-11-enoyl
